MYBBP1A: innate immunity interactions
Curated in InnateDB. Organism: Homo sapiens.

APP interacts with MYBBP1A (physical association). protein array, PMID 21832049
BMI1 interacts with MYBBP1A (physical association). coimmunoprecipitation, epithelial cell, prostate gland, PMID 24457600; affinity chromatography technology, PMID 24457600
EED interacts with MYBBP1A (physical association). anti bait coimmunoprecipitation, epithelial cell, prostate gland, PMID 24457600; affinity chromatography technology, PMID 24457600
RNF2 interacts with MYBBP1A (physical association). anti bait coimmunoprecipitation, epithelial cell, prostate gland, PMID 24457600; affinity chromatography technology, PMID 24457600